Caption: Schematic overview of the mouse visual system. Sagittal section (Nissl staining) from the Allen Brain Atlas overlaid with key regions of the visual system. The frontal orienting field (FOF) receives input from the posterior parietal cortex (PPC) and prefrontal cortex (PFC). Neuronal projections from the FOF, visual cortex (Vis Cx), and olivary pretectal nucleus (OPN), as well as a direct retinal pathway, converge onto the superior colliculus (SC). The lateral geniculate nucleus (LGN) is also indicated
Paper: Altered GABAergic signaling and chloride homeostasis in eye movement circuits during late neurodevelopment: implications for Alzheimer’s disease therapy. Christophe Porcher, et al. Front Pharmacol. 2025;16(NA). PMC12602411, F3
Pathway figure: The mouse visual system
